Organism: Clostridium botulinum (strain Okra / Type B1)

Sub-pathway: UMP from uracil
Step 1 of 1: Uracil phosphoribosyltransferase, gene upp (CLD_0641), UniProt B1IE69, EC 2.4.2.9
  UMP + diphosphate = 5-phospho-alpha-D-ribose 1-diphosphate + uracil [RHEA:13017]
  Cofactors: Mg(2+)
  Regulation: Allosterically activated by GTP.
  Evidence for the pathway: by sequence model

Sub-pathway: UMP from uridine
Step 1 of 1: Uridine kinase, gene udk (CLD_2011), UniProt B1IJ68, EC 2.7.1.48
  uridine + ATP = UMP + ADP + H(+) [RHEA:16825]
  cytidine + ATP = CMP + ADP + H(+) [RHEA:24674]
  Location: Cytoplasm
  Evidence for the pathway: by sequence model

Pathway: UMP biosynthesis via salvage pathway (pyrimidine metabolism) in Clostridium botulinum (strain Okra / Type B1).
